BBS-chaperonin complex
Homo sapiens, CORUM

The assembly of the BBSome requires the activity of the BBS-chaperonin complex (PMID: 30287585).

Synonyms: BBS/CCT complex
Functions: cilium; intraciliary transport; chaperone-mediated protein complex assembly
Disease: Bardet-Biedl syndrome (BBS) is a human genetic disorder resulting in obesity, retinal degeneration, polydactyly, and nephropathy. Studies indicate that trafficking defects to the ciliary membrane are involved in this syndrome.
Cell line: HEK293T cells
Purification: coimmunoprecipitation
Reference: PMID 20080638

Subunits (10):
- BBS10 (Bardet-Biedl syndrome 10): BBSome complex assembly protein BBS10
- BBS12 (Bardet-Biedl syndrome 12): Chaperonin-containing T-complex member BBS12
- BBS7 (Bardet-Biedl syndrome 7): BBSome complex member BBS7
- CCT2 (chaperonin containing TCP1 subunit 2): T-complex protein 1 subunit beta
- CCT3 (chaperonin containing TCP1 subunit 3): T-complex protein 1 subunit gamma
- CCT4 (chaperonin containing TCP1 subunit 4): T-complex protein 1 subunit delta
- CCT5 (chaperonin containing TCP1 subunit 5): T-complex protein 1 subunit epsilon
- CCT8 (chaperonin containing TCP1 subunit 8): T-complex protein 1 subunit theta
- MKKS (MKKS centrosomal shuttling protein): Molecular chaperone MKKS
- TCP1 (t-complex 1): T-complex protein 1 subunit alpha
